Pathway figure: Detailed examination of the SNPs within the genomic and transcriptomic data of pivotal enzymes engaged in central metabolic pathways in the FT3 strain
Paper: Adaptively evolved Methylorubrum extorquens with
enhanced formate tolerance and its application in 3-hydroxypropionic acid
production. Xuhua Mo, et al. Appl Environ Microbiol. 2025 Sep;91(9). PMC12445348, F4

Caption: A detailed examination of the SNPs within the genomic and transcriptomic data of pivotal enzymes engaged in central metabolic pathways in the FT3 strain. Amino acid SNPs occurring in the CDS regions are marked in red, while nucleotide SNPs in the intergenic regions are marked in green. The data represented in black indicate the fold change in the gene transcription of the FT3 strain compared to the parental M. extorquens AM1 ΔcelAB strain, which was cultivated with 150 mM methanol. The fold change in gene transcription of the FT3 strain compared to the parental M. extorquens AM1 ΔcelAB strain in the presence of 120 mM methanol and 30 mM formate is shown with the data in blue. The data were presented as the average of three replicates. Significant differentially expressed genes were defined as having a (FDR) *P <0.05 and **P <0.01
